A compound

Properties:
* Formula: C8H6N2O4
* Exact mass: 194.0328
* Mol weight: 194.14

Reactions:
* ATP + 3-Amino-2-hydroxy-4-methoxybenzoate + Nitrite <=> AMP + Diphosphate + this compound + H2O (R12943, EC 6.7.1.1)

Pathways:
* Biosynthesis of various antibiotics (map00998)
* Metabolic pathways (map01100)
* Biosynthesis of secondary metabolites (map01110)

Modules:
* Cremeomycin biosynthesis, aspartate/3,4-AHBA => this compound (M00951)

Classification:
* Secondary metabolites in pathway maps [br08011.html] > Biosynthetic pathways and modules of secondary metabolites

Name of this compound: Cremeomycin
KEGG compound C22416
Also called: 6-Carboxy-2-diazonio-3-methoxyphenolate

Cross-references:
* PubChem: 497619775
